alizarin
Mus musculus, Comparative Toxicogenomics Database, MeSH C010078

Effects on cell and tissue processes:
- alizarin affects cellular metabolic process, in L Cells (PMID 26178874)
- alizarin results in decreased cellular metabolic process, in Skin, Cell Line, Tumor (PMID 29970094)
- Mitomycin affects the reaction [alizarin affects cellular metabolic process], in L Cells (PMID 26178874)
